Vitamin U
organism not stated, Comparative Toxicogenomics Database, MeSH D014814

Vitamin U results in increased activity of protein:
- AHCY (PMID 95822)

Interactions in context:
- Vitamin U inhibits the reaction [S-Adenosylhomocysteine results in decreased activity of AHCY protein] (PMID 95822)
